Relations of Homo sapiens LRRC69 in Comparative Toxicogenomics Database, through Pathway Commons
This database curates links between chemicals and genes. Its gene-to-gene pairs are inferred by rule, often only because both genes are linked to the same chemical, so the cited papers may not show a direct effect.

LRRC69 has its expression controlled by NOG [PMID 27188386].
LRRC69 is affected by aflatoxin B1 [PMID 27153756, 30157460]; bisphenol A [PMID 25181051, 31715268]; dorsomorphin [PMID 27188386]; methylmercury chloride [PMID 28001369]; phenylmercury acetate [PMID 26272509, 27188386]; trichostatin A [PMID 24935251]; valproic acid [PMID 24935251].